ModelSEED biochemistry: compounds

adenosine(1914)/adenosine(1915) in 18S rRNA (cpd42201): reaction: 4 S-Adenosyl-L-methionine + adenosine(1914)/adenosine(1915) in 18S rRNA <=> 4 S-Adenosyl-homocysteine + 4 H+ + N(6)-dimethyladenosine(1914)/N(6)-dimethyladenosine(1915) in 18S rRNA (rxn52482)
N(6)-malonyl-L-lysyl-[protein] (cpd42204): reaction: H2O + NAD + N(6)-malonyl-L-lysyl-[protein] <=> Nicotinamide + 2''-O-malonyl-ADP-D-ribose + L-lysyl-[protein] (rxn52489)
cytidine(1400) in 16S rRNA (cpd42205): reaction: S-Adenosyl-L-methionine + cytidine(1400) in 16S rRNA <=> S-Adenosyl-homocysteine + H+ + 5-methylcytidine(1400) in 16S rRNA (rxn52499)
5-methylcytidine(1400) in 16S rRNA (cpd42206): reaction: S-Adenosyl-L-methionine + cytidine(1400) in 16S rRNA <=> S-Adenosyl-homocysteine + H+ + 5-methylcytidine(1400) in 16S rRNA (rxn52499)
cytidine(1404) in 16S rRNA (cpd42207): reaction: S-Adenosyl-L-methionine + cytidine(1404) in 16S rRNA <=> S-Adenosyl-homocysteine + H+ + 5-methylcytidine(1404) in 16S rRNA (rxn52500)
5-methylcytidine(1404) in 16S rRNA (cpd42208): reaction: S-Adenosyl-L-methionine + cytidine(1404) in 16S rRNA <=> S-Adenosyl-homocysteine + H+ + 5-methylcytidine(1404) in 16S rRNA (rxn52500)
guanosine(1370) in 16S rRNA (cpd42209): reaction: S-Adenosyl-L-methionine + guanosine(1370) in 16S rRNA <=> S-Adenosyl-homocysteine + H+ + 2'-O-methylguanosine(1370) in 16S rRNA (rxn52501)
2'-O-methylguanosine(1370) in 16S rRNA (cpd42210): reaction: S-Adenosyl-L-methionine + guanosine(1370) in 16S rRNA <=> S-Adenosyl-homocysteine + H+ + 2'-O-methylguanosine(1370) in 16S rRNA (rxn52501)
a uridine in 21S rRNA (cpd42211): reaction: S-Adenosyl-L-methionine + a uridine in 21S rRNA <=> S-Adenosyl-homocysteine + H+ + a 2'-O-methyluridine in 21S rRNA (rxn52502)
a 2'-O-methyluridine in 21S rRNA (cpd42212): reaction: S-Adenosyl-L-methionine + a uridine in 21S rRNA <=> S-Adenosyl-homocysteine + H+ + a 2'-O-methyluridine in 21S rRNA (rxn52502)
uridine(1369) in 16S rRNA (cpd42213): reaction: S-Adenosyl-L-methionine + uridine(1369) in 16S rRNA <=> S-Adenosyl-homocysteine + H+ + 2'-O-methyluridine(1369) in 16S rRNA (rxn52503)
2'-O-methyluridine(1369) in 16S rRNA (cpd42214): reaction: S-Adenosyl-L-methionine + uridine(1369) in 16S rRNA <=> S-Adenosyl-homocysteine + H+ + 2'-O-methyluridine(1369) in 16S rRNA (rxn52503)
guanosine(2270) in 21S rRNA (cpd42215): reaction: S-Adenosyl-L-methionine + guanosine(2270) in 21S rRNA <=> S-Adenosyl-homocysteine + H+ + 2'-O-methylguanosine(2270) in 21S rRNA (rxn52504)
2'-O-methylguanosine(2270) in 21S rRNA (cpd42216): reaction: S-Adenosyl-L-methionine + guanosine(2270) in 21S rRNA <=> S-Adenosyl-homocysteine + H+ + 2'-O-methylguanosine(2270) in 21S rRNA (rxn52504)
a guanosine in 21S rRNA (cpd42217): reaction: S-Adenosyl-L-methionine + a guanosine in 21S rRNA <=> S-Adenosyl-homocysteine + H+ + a 2'-O-methylguanosine in 21S rRNA (rxn52505)
a 2'-O-methylguanosine in 21S rRNA (cpd42218): reaction: S-Adenosyl-L-methionine + a guanosine in 21S rRNA <=> S-Adenosyl-homocysteine + H+ + a 2'-O-methylguanosine in 21S rRNA (rxn52505)
guanosine(1145) in 16S rRNA (cpd42219): reaction: S-Adenosyl-L-methionine + guanosine(1145) in 16S rRNA <=> S-Adenosyl-homocysteine + H+ + 2'-O-methylguanosine(1145) in 16S rRNA (rxn52506)
2'-O-methylguanosine(1145) in 16S rRNA (cpd42220): reaction: S-Adenosyl-L-methionine + guanosine(1145) in 16S rRNA <=> S-Adenosyl-homocysteine + H+ + 2'-O-methylguanosine(1145) in 16S rRNA (rxn52506)
a cytidine in 25S rRNA (cpd42221): reaction: S-Adenosyl-L-methionine + a cytidine in 25S rRNA <=> S-Adenosyl-homocysteine + H+ + a 5-methylcytidine in 25S rRNA (rxn52507)
a 5-methylcytidine in 25S rRNA (cpd42222): reaction: S-Adenosyl-L-methionine + a cytidine in 25S rRNA <=> S-Adenosyl-homocysteine + H+ + a 5-methylcytidine in 25S rRNA (rxn52507)
cytidine(3782) in 28S rRNA (cpd42223): reaction: S-Adenosyl-L-methionine + cytidine(3782) in 28S rRNA <=> S-Adenosyl-homocysteine + H+ + 5-methylcytidine(3782) in 28S rRNA (rxn52508)
5-methylcytidine(3782) in 28S rRNA (cpd42224): reaction: S-Adenosyl-L-methionine + cytidine(3782) in 28S rRNA <=> S-Adenosyl-homocysteine + H+ + 5-methylcytidine(3782) in 28S rRNA (rxn52508)
a cytidine in 28S rRNA (cpd42225): reaction: S-Adenosyl-L-methionine + a cytidine in 28S rRNA <=> S-Adenosyl-homocysteine + H+ + a 5-methylcytidine in 28S rRNA (rxn52509)
a 5-methylcytidine in 28S rRNA (cpd42226): reaction: S-Adenosyl-L-methionine + a cytidine in 28S rRNA <=> S-Adenosyl-homocysteine + H+ + a 5-methylcytidine in 28S rRNA (rxn52509)
cytidine(4447) in 28S rRNA (cpd42227): reaction: S-Adenosyl-L-methionine + cytidine(4447) in 28S rRNA <=> S-Adenosyl-homocysteine + H+ + 5-methylcytidine(4447) in 28S rRNA (rxn52510)
5-methylcytidine(4447) in 28S rRNA (cpd42228): reaction: S-Adenosyl-L-methionine + cytidine(4447) in 28S rRNA <=> S-Adenosyl-homocysteine + H+ + 5-methylcytidine(4447) in 28S rRNA (rxn52510)
[prokaryotic ubiquitin-like protein]-C-terminal-L-glutamate (cpd42229): reaction: H2O + [prokaryotic ubiquitin-like protein]-C-terminal-L-glutamine <=> NH3 + [prokaryotic ubiquitin-like protein]-C-terminal-L-glutamate (rxn52533)
[prokaryotic ubiquitin-like protein]-C-terminal-L-glutamine (cpd42230): reaction: H2O + [prokaryotic ubiquitin-like protein]-C-terminal-L-glutamine <=> NH3 + [prokaryotic ubiquitin-like protein]-C-terminal-L-glutamate (rxn52533)
reduced [NADPH--hemoprotein reductase] (cpd42231): takes part in 638 reactions
oxidized [NADPH--hemoprotein reductase] (cpd42232): takes part in 638 reactions
N(5)-methyl-L-arginyl-[protein] (cpd42236): reaction: S-Adenosyl-L-methionine + L-Arginyl-protein <=> S-Adenosyl-homocysteine + H+ + N(5)-methyl-L-arginyl-[protein] (rxn52555)
a pseudouridine in RNA (cpd42238): reaction: a uridine in RNA <=> a pseudouridine in RNA (rxn52603)
L-prolyl-[hypoxia-inducible factor alpha subunit] (cpd42239): reaction: O2 + 2-Oxoglutarate + L-prolyl-[hypoxia-inducible factor alpha subunit] <=> CO2 + Succinate + trans-4-hydroxy-L-prolyl-[hypoxia-inducible factor alpha subunit] (rxn52616)
trans-4-hydroxy-L-prolyl-[hypoxia-inducible factor alpha subunit] (cpd42240): reaction: O2 + 2-Oxoglutarate + L-prolyl-[hypoxia-inducible factor alpha subunit] <=> CO2 + Succinate + trans-4-hydroxy-L-prolyl-[hypoxia-inducible factor alpha subunit] (rxn52616)
a ribonucleotide in rRNA (cpd42253): reaction: S-Adenosyl-L-methionine + a ribonucleotide in rRNA <=> S-Adenosyl-homocysteine + H+ + a 2'-O-methylribonucleotide in rRNA (rxn52660)
a 2'-O-methylribonucleotide in rRNA (cpd42254): reaction: S-Adenosyl-L-methionine + a ribonucleotide in rRNA <=> S-Adenosyl-homocysteine + H+ + a 2'-O-methylribonucleotide in rRNA (rxn52660)
glycyl-[formate C-acetyltransferase] (cpd42255): reaction: S-Adenosyl-L-methionine + Reduced flavodoxin + glycyl-[formate C-acetyltransferase] <=> L-Methionine + H+ + 5'-Deoxyadenosine + glycin-2-yl radical-[formate C-acetyltransferase] + semiquinone [flavodoxin] (rxn49265)
glycin-2-yl radical-[formate C-acetyltransferase] (cpd42256): reaction: S-Adenosyl-L-methionine + Reduced flavodoxin + glycyl-[formate C-acetyltransferase] <=> L-Methionine + H+ + 5'-Deoxyadenosine + glycin-2-yl radical-[formate C-acetyltransferase] + semiquinone [flavodoxin] (rxn49265)
a methylated nucleobase within DNA (cpd42257): reaction: O2 + 2-Oxoglutarate + a methylated nucleobase within DNA <=> CO2 + Succinate + Formaldehyde + a nucleobase within DNA (rxn49946)
a nucleobase within DNA (cpd42258): reaction: O2 + 2-Oxoglutarate + a methylated nucleobase within DNA <=> CO2 + Succinate + Formaldehyde + a nucleobase within DNA (rxn49946)
[CysO sulfur-carrier protein]-C-terminal Gly-Gly (cpd42261): reaction: H2O + [CysO sulfur-carrier protein]-Gly-NH-CH2-C(O)-S-L-Cys <=> H+ + L-Cysteine + [CysO sulfur-carrier protein]-C-terminal Gly-Gly (rxn52683)
L-prolyl-[Skp1 protein] (cpd42264): reaction: O2 + 2-Oxoglutarate + L-prolyl-[Skp1 protein] <=> CO2 + Succinate + trans-4-hydroxy-L-prolyl-[Skp1 protein] (rxn52721)
[thyroglobulin]-3,3',5-triiodo-L-thyronine (cpd42266): reaction: H2O2 + Thyroglobulin 3,5-diiodotyrosine + Thyroglobulin 3-Iodotyrosine <=> 2 H2O + Thyroglobulin aminoacrylate + [thyroglobulin]-3,3',5-triiodo-L-thyronine (rxn52728)
L-methionyl-S-oxide-[protein] (cpd42271): reaction: NADPH + O2 + H+ + L-methionyl-[protein] <=> H2O + NADP + L-methionyl-S-oxide-[protein] (rxn52752)
O-(N-acetyl-alpha-D-glucosaminyl)-trans-4-hydroxy-L-prolyl-[Skp1 protein] (cpd42272): reaction: UDP-N-acetylglucosamine + trans-4-hydroxy-L-prolyl-[Skp1 protein] <=> UDP + H+ + O-(N-acetyl-alpha-D-glucosaminyl)-trans-4-hydroxy-L-prolyl-[Skp1 protein] (rxn49167)
2-methylsulfanyl-N(6)-(Delta(2)-isopentenyl)adenosine in tRNA (cpd42273): reaction: NADPH + O2 + H+ + 2-methylsulfanyl-N(6)-(Delta(2)-isopentenyl)adenosine in tRNA <=> H2O + NADP + 2-methylsulfanyl-N(6)-(cis-4-hydroxy-Delta(2)-isopentenyl)adenosine in tRNA (rxn50495)
2-methylsulfanyl-N(6)-(cis-4-hydroxy-Delta(2)-isopentenyl)adenosine in tRNA (cpd42274): reaction: NADPH + O2 + H+ + 2-methylsulfanyl-N(6)-(Delta(2)-isopentenyl)adenosine in tRNA <=> H2O + NADP + 2-methylsulfanyl-N(6)-(cis-4-hydroxy-Delta(2)-isopentenyl)adenosine in tRNA (rxn50495)
O-(beta-L-arabinofuranosyl)-trans-4-hydroxy-L-prolyl-[protein] (cpd42276): reaction: UDP-L-arabinofuranose + trans-4-hydroxy-L-prolyl-[protein] <=> UDP + H+ + O-(beta-L-arabinofuranosyl)-trans-4-hydroxy-L-prolyl-[protein] (rxn52810)
L-methionyl(44)-[F-actin] (cpd42286): reaction: NADPH + O2 + H+ + L-methionyl(44)-[F-actin] <=> H2O + NADP + L-methionyl(44)-(R)-S-oxide-[F-actin] (rxn49637)
L-methionyl(47)-[F-actin] (cpd42287): reaction: NADPH + O2 + H+ + L-methionyl(47)-[F-actin] <=> H2O + NADP + L-methionyl(47)-(R)-S-oxide-[F-actin] (rxn52827)
L-methionyl(44)-(R)-S-oxide-[F-actin] (cpd42288): reaction: NADPH + O2 + H+ + L-methionyl(44)-[F-actin] <=> H2O + NADP + L-methionyl(44)-(R)-S-oxide-[F-actin] (rxn49637)
3-hydroxy-4-methylanthranilyl-[aryl-carrier protein] (cpd42289): reaction: NADH + O2 + H+ + 3-hydroxy-4-methylanthranilyl-[aryl-carrier protein] <=> H2O + NAD + 3,5-dihydroxy-4-methylanthranilyl-[aryl-carrier protein] (rxn52828)
3,5-dihydroxy-4-methylanthranilyl-[aryl-carrier protein] (cpd42290): reaction: NADH + O2 + H+ + 3-hydroxy-4-methylanthranilyl-[aryl-carrier protein] <=> H2O + NAD + 3,5-dihydroxy-4-methylanthranilyl-[aryl-carrier protein] (rxn52828)
3-O-(alpha-D-GlcNAc-(1->4)-beta-D-GlcA-(1->3)-beta-D-Gal-(1->3)-beta-D-Gal-(1->4)-beta-D-Xyl)-L-seryl-[protein] (cpd42295): reaction: UDP-N-acetylglucosamine + 3-O-(beta-D-GlcA-(1->3)-beta-D-Gal-(1->3)-beta-D-Gal-(1->4)-beta-D-Xyl)-L-seryl-[protein] <=> UDP + H+ + 3-O-(alpha-D-GlcNAc-(1->4)-beta-D-GlcA-(1->3)-beta-D-Gal-(1->3)-beta-D-Gal-(1->4)-beta-D-Xyl)-L-seryl-[protein] (rxn49043)
[eIF5A protein]-hypusine (cpd42297): reaction: O2 + Donor-H2 + [eIF5A protein]-deoxyhypusine <=> H2O + Sulfur-Acceptors + [eIF5A protein]-hypusine (rxn48881)
N(4)-(N-acetyl-beta-D-glucosaminyl)-L-asparaginyl-[protein] (cpd42298): reaction: UDP-N-acetylglucosamine + L-asparaginyl-[protein] <=> UDP + H+ + N(4)-(N-acetyl-beta-D-glucosaminyl)-L-asparaginyl-[protein] (rxn49073)
holo-[mycolipanoate synthase] (cpd42299): reaction: 6 NADPH + 9 H+ + 3 D-methylmalonyl-CoA + C26-CoA + holo-[mycolipanoate synthase] <=> 3 H2O + 6 NADP + 4 CoA + 3 CO2 + long-chain mycolipanoyl-[mycolipanoate synthase] (rxn52942)
long-chain mycolipanoyl-[mycolipanoate synthase] (cpd42300): reaction: 6 NADPH + 9 H+ + 3 D-methylmalonyl-CoA + C26-CoA + holo-[mycolipanoate synthase] <=> 3 H2O + 6 NADP + 4 CoA + 3 CO2 + long-chain mycolipanoyl-[mycolipanoate synthase] (rxn52942)
tetramethylated-mycocerosoyl-[mycocerosate synthase] (cpd42302): reaction: 8 NADPH + 12 H+ + 4 L-methylmalonyl-CoA + long-chain fatty acyl-[mycocerosate synthase] <=> 4 H2O + 8 NADP + 4 CoA + 4 CO2 + tetramethylated-mycocerosoyl-[mycocerosate synthase] (rxn48627)